Inhibition of miR-1193 leads to synthetic lethality in glioblastoma multiforme cells deficient of DNA-PKcs
Inhibition of miR-1193 leads to synthetic lethality in glioblastoma multiforme cells deficient of DNA-PKcs. Jing Zhang, et al. Cell Death Dis. 2020 Jul;11(7):602. PMC7393494, F7

a Interference with either DNA-PKcs or miR-1193 alone did not reduce the viability of cancer cells, while cell death was achieved by combined abolition of DNA-PKcs and miR-1193. b Function loss of DNA-PKcs resulted in dysregulation of the NHEJ-mediated DSB repair pathway (left panel). Inhibition of miR-1193 led to blockade of the FEN1-mediated HR/MMEJ repair pathway (middle panel). Combined abolition of DNA-PKcs and miR-1193 promoted DSB repair deficiency and induced apoptosis regulated by the ATR/CHK1/p53 axis (right panel).

Automatic matches of the figure's words to Homo sapiens gene names (unchecked): MIR1193, ATR, YY1, FEN1
